Reaction: NADH + H+ + 4-Bromobenzaldehyde <-> NAD+ + 4-Bromobenzyl alcohol (SABIO-RK)

Candida tenuis: aldehyde reductase (EC 1.1.1.21).
  - 4-Bromobenzaldehyde + H+ + NADH => 4-Bromobenzyl alcohol + NAD+; rate law Michaelis-Menten; recombinant; pH 7, 25 °C; concentration(unknown compound) 2e-08 M, kcat 18.1 ± 0.5 s^-1, kcat/Km(4-Bromobenzaldehyde) 1.238e+04 M^-1 s^-1, Km(4-Bromobenzaldehyde) 0.0015 ± 0.0001 M, concentration(NADH) 0.0002 M, concentration(4-Bromobenzaldehyde) 0.0003 to 0.0075 M